Proposed conceptual model for the electron transfer pathway of H2 oxidation by Desulfovibrio
A Molybdopterin Oxidoreductase Is Involved in H2 Oxidation in Desulfovibrio desulfuricans G20 . Xiangzhen Li, et al. J Bacteriol. 2009 Apr;191(8):2675-2682. PMC2668429, FIG. 1

Proposed conceptual model for the electron transfer pathway of H2 oxidation by Desulfovibrio. Three classes of periplasmic hydrogenases (NiFe, NiFeSe, and Fe-only hydrogenases [Hase]) may be involved in H2 metabolism. The electrons (e−) generated from H2 oxidation in the periplasm are transferred to the cytochrome c3 (Cyc) network for delivery to transmembrane electron carriers (TMC) and then possibly into the menaquinone (MK) pool, creating reduced menaquinone (MKH2) within the inner membrane (IM) or directly across the inner membrane for sulfate reduction in the cytoplasm. The Mop complex described here may be one of these TMC. The protons generated from H2 oxidation in the periplasm drive ATP synthesis (by the ATP synthase), as they contribute directly to a proton gradient. The protons imported through ATP synthase are also used in the sulfate reduction pathway. H2 is either supplied externally or produced in the cytoplasm through organic substrate degradation.
